Pathway: AMP biosynthesis via de novo pathway
Organism: Ostreococcus tauri (Marine green alga)

Class: Purine metabolism

Sub-pathway: AMP from IMP
Step 1 of 2: Adenylosuccinate synthetase, chloroplastic, gene PURA (Ot06g00520), UniProt Q017T9, EC 6.3.4.4
  IMP + L-aspartate + GTP = N(6)-(1,2-dicarboxyethyl)-AMP + GDP + phosphate + 2 H(+) [RHEA:15753]
  Cofactors: Mg(2+)
  Location: Plastid, chloroplast
  Evidence for the pathway: by sequence model
